Integrated Core Mechanisms of in Prostate Cancer progression
Cancer stem cell plasticity in shaping drug resistance landscapes in prostate cancer. Xiaoyu Zhang, et al. J Adv Res. 2026 Jun;84(NA). PMC13227267, F5

Integrated Core Mechanisms of in Prostate Cancer progression. A. Lineage plasticity of prostate epithelial cell transition to neuroendocrine cancer cells driven by genetic mutations and microenvironment interactions. B. Key signaling pathways mediating lineage plasticity and drug resistance in PCa treatment. C. Metabolic adaption of PCa cells to evade ADT

Text mining of the figure suggests these Homo sapiens genes: SRC, G6PD, AR
